MNXR205364: reaction in the MetaNetX namespace

Reaction: 3-Icosa-8,11,14-trienoyl-CoA (MNXM1554455) = (2E,8Z,11Z,14Z)-eicosatetraenoyl-CoA (MNXM165187) + 4 H(+) (MNXM1) + H2O (WATER)
Mass and charge balanced.
Compounds:
- 3-Icosa-8,11,14-trienoyl-CoA (MNXM1554455; hmdb:HMDB0301360), C41H68N7O18P3S, charge 0, SMILES CCCCCC=CCC=CCC=CCCCCC(O)CC(=O)SCCNC(=O)CCNC(=O)C(O)C(C)(C)COP(=O)(O)OP(=O)(O)OCC1OC(N2C=NC3=C(N)N=CN=C32)C(O)C1OP(=O)(O)O
- (2E,8Z,11Z,14Z)-eicosatetraenoyl-CoA (MNXM165187; chebi:76412), C41H62N7O17P3S, charge -4, SMILES CCCCC/C=C\C/C=C\C/C=C\CCCC/C=C/C(=O)SCCNC(=O)CCNC(=O)[C@H](O)C(C)(C)COP(=O)([O-])OP(=O)([O-])OC[C@H]1O[C@@H](N2C=NC3=C2N=CN=C3N)[C@H](O)[C@@H]1OP(=O)([O-])[O-]
- H(+) (MNXM1; mnx:PROTON), H, charge 1, SMILES [H+]
- H2O (WATER; mnx:WATER), H2O, charge 0, SMILES [H]O[H]

The same reaction in each source database:
- VMH HMR_2376: 3(S)-hydroxy-dihomo-gama-linolenoyl-CoA => Water + trans-2-cis,cis,cis-8,11,14-eicosatetraenoyl-CoA
- VMH HMR_3449: Water + trans-2-cis,cis,cis-8,11,14-eicosatetraenoyl-CoA => 3(S)-hydroxy-dihomo-gama-linolenoyl-CoA
- VMH RE2986X: Water + trans-2-cis,cis,cis-8,11,14-eicosatetraenoyl-CoA => 3(S)-hydroxy-dihomo-gama-linolenoyl-CoA
